A biochemical reaction

## Equation
(2S)-Flavanone + 2-Oxoglutarate + Oxygen <=> (2R,3R)-Dihydroflavonol + Succinate + CO2

## Compounds
- Oxygen (C00007, O2)
- CO2 (C00011, CO2)
- 2-Oxoglutarate (C00026, C5H6O5)
- Succinate (C00042, C4H6O4)
- (2S)-Flavanone (C02099, C15H12O2)
- (2R,3R)-Dihydroflavonol (C21417, C15H12O3)

This reaction is (2S)-flavan-4-one,2-oxoglutarate:oxygen oxidoreductase (3-hydroxylating).
KEGG reaction R07329

## Enzymes
- flavanone 3-dioxygenase (EC 1.14.11.9)

## Cross-references
- RHEA: 18624
